Transport, Outer Membrane Porin in Escherichia coli O83:H1 str. NRG 857C (part 1 of 2)
Subsystem of iNRG857_1313, a genome-scale metabolic model of Escherichia coli O83:H1 str. NRG 857C. It holds 271 reactions and 6 genes.

- (R)-Propane-1,2-diol [extracellular space] <=> (R)-Propane-1,2-diol [periplasm]. (R)-Propane-1,2-diol transport via diffusion (extracellular to periplasm), encoded by NRG857_01310 or NRG857_04245 or NRG857_06915 or NRG857_11240.
- (S)-Propane-1,2-diol [extracellular space] <=> (S)-Propane-1,2-diol [periplasm]. (S)-Propane-1,2-diol transport via diffusion (extracellular to periplasm), encoded by NRG857_01310 or NRG857_04245 or NRG857_06915 or NRG857_11240.
- 2',3'-Cyclic AMP [extracellular space] <=> 2',3'-Cyclic AMP [periplasm]. 23cAMP transport via diffusion (extracellular to periplasm), encoded by NRG857_01310 or NRG857_04245 or NRG857_06915 or NRG857_11240.
- 2',3'-Cyclic CMP [extracellular space] <=> 2',3'-Cyclic CMP [periplasm]. 23cCMP transport via diffusion (extracellular to periplasm), encoded by NRG857_01310 or NRG857_04245 or NRG857_06915 or NRG857_11240.
- 2',3'-Cyclic GMP [extracellular space] <=> 2',3'-Cyclic GMP [periplasm]. 23cGMP transport via diffusion (extracellular to periplasm), encoded by NRG857_01310 or NRG857_04245 or NRG857_06915 or NRG857_11240.
- 2',3'-Cyclic UMP [extracellular space] <=> 2',3'-Cyclic UMP [periplasm]. 23cUMP transport via diffusion (extracellular to periplasm), encoded by NRG857_01310 or NRG857_04245 or NRG857_06915 or NRG857_11240.
- 2,3-diaminopropionate [extracellular space] <=> 2,3-diaminopropionate [periplasm]. 2,3-diaminopropionate transport via diffusion, encoded by NRG857_01310 or NRG857_04245 or NRG857_06915 or NRG857_11240.
- 3,4-Dihydroxyphenylacetaldehyde [extracellular space] <=> 3,4-Dihydroxyphenylacetaldehyde [periplasm]. Dihydroxyphenylacetaldehyde transport via diffusion (extracellular to periplasm), encoded by NRG857_01310 or NRG857_04245 or NRG857_06915 or NRG857_11240.
- Meso-2,6-Diaminoheptanedioate [extracellular space] <=> Meso-2,6-Diaminoheptanedioate [periplasm]. Meso-2,6-Diaminoheptanedioate transport via diffusion (extracellular to periplasm), encoded by NRG857_01310 or NRG857_04245 or NRG857_06915 or NRG857_11240.
- 3 AMP [extracellular space] <=> 3 AMP [periplasm]. 3AMP transport via diffusion (extracellular to periplasm), encoded by NRG857_01310 or NRG857_04245 or NRG857_06915 or NRG857_11240.
- 3 CMP [extracellular space] <=> 3 CMP [periplasm]. 3CMP transport via diffusion (extracellular to periplasm), encoded by NRG857_01310 or NRG857_04245 or NRG857_06915 or NRG857_11240.
- Guanosine 3 phosphate [extracellular space] <=> Guanosine 3 phosphate [periplasm]. 3GMP transport via diffusion (extracellular to periplasm), encoded by NRG857_04245 or NRG857_06915 or NRG857_11240 or NRG857_01310.
- 3-Hydroxypropanoate [extracellular space] <=> 3-Hydroxypropanoate [periplasm]. 3-hydroxypropionate transport via diffusion (extracellular to periplasm), encoded by NRG857_06915 or NRG857_04245 or NRG857_11240 or NRG857_01310.
- 4-Aminobutanoate [extracellular space] <=> 4-Aminobutanoate [periplasm]. 4-aminobutyrate transport via diffusion (extracellular to periplasm), encoded by NRG857_01310 or NRG857_04245 or NRG857_06915 or NRG857_11240.
- L-alanine-D-glutamate-meso-2,6-diaminoheptanedioate [extracellular space] <=> L-alanine-D-glutamate-meso-2,6-diaminoheptanedioate [periplasm]. LalaDgluMdap (tripeptide) transport via diffusion (extracellular to periplasm), encoded by NRG857_01310 or NRG857_04245 or NRG857_06915 or NRG857_11240.
- 3 UMP [extracellular space] <=> 3 UMP [periplasm]. 3UMP transport via diffusion (extracellular to periplasm), encoded by NRG857_01310 or NRG857_04245 or NRG857_06915 or NRG857_11240.
- 4-Hydroxyphenylacetaldehyde [extracellular space] <=> 4-Hydroxyphenylacetaldehyde [periplasm]. 4-hydroxyphenylacetaldehyde transport via diffusion (extracellular to periplasm), encoded by NRG857_01310 or NRG857_04245 or NRG857_06915 or NRG857_11240.
- Acetoacetate [extracellular space] <=> Acetoacetate [periplasm]. Acetoacetate transport via diffusion (extracellular to periplasm), encoded by NRG857_01310 or NRG857_04245 or NRG857_06915 or NRG857_11240.
- Acetaldehyde [extracellular space] <=> Acetaldehyde [periplasm]. Acetaldehyde transport via diffusion (extracellular to periplasm), encoded by NRG857_01310 or NRG857_04245 or NRG857_06915 or NRG857_11240.
- L-alanine-D-glutamate-meso-2,6-diaminoheptanedioate-D-alanine [extracellular space] <=> L-alanine-D-glutamate-meso-2,6-diaminoheptanedioate-D-alanine [periplasm]. LalaDgluMdapDala (pentapeptide) transport via diffusion (extracellular to periplasm), encoded by NRG857_01310 or NRG857_04245 or NRG857_06915 or NRG857_11240.
- 5-Dehydro-D-gluconate [extracellular space] <=> 5-Dehydro-D-gluconate [periplasm]. 5-Dehydro-D-gluconate transport via diffusion (extracellular to periplasm), encoded by NRG857_01310 or NRG857_04245 or NRG857_11240 or NRG857_06915.
- 5-Methylthio-D-ribose [extracellular space] <=> 5-Methylthio-D-ribose [periplasm]. 5-Methylthio-D-ribose transport via proton diffusion (extracellular to periplasm), encoded by NRG857_06915 or NRG857_04245 or NRG857_11240 or NRG857_01310.
- N-Acetyl-D-galactosamine 1-phosphate [extracellular space] <=> N-Acetyl-D-galactosamine 1-phosphate [periplasm]. N-acetyl-D-galactosamine 1-phosphate transport via diffusion (extracellular to periplasm), encoded by NRG857_01310 or NRG857_04245 or NRG857_06915 or NRG857_11240.
- N-Acetyl-D-galactosamine [extracellular space] <=> N-Acetyl-D-galactosamine [periplasm]. N-acetyl-D-galactosamine transport via diffusion (extracellular to periplasm), encoded by NRG857_01310 or NRG857_04245 or NRG857_06915 or NRG857_11240.
- N-Acetyl-D-glucosamine 1-phosphate [extracellular space] <=> N-Acetyl-D-glucosamine 1-phosphate [periplasm]. N-acetyl-D-glucosamine 1-phosphate transport via diffusion (extracellular to periplasm), encoded by NRG857_01310 or NRG857_04245 or NRG857_06915 or NRG857_11240.
- N-Acetyl-D-glucosamine [extracellular space] <=> N-Acetyl-D-glucosamine [periplasm]. N-Acetyl-D-glucosamine transport via diffusion (extracellular to periplasm), encoded by NRG857_01310 or NRG857_04245 or NRG857_06915 or NRG857_11240.
- N-Acetyl-D-mannosamine [extracellular space] <=> N-Acetyl-D-mannosamine [periplasm]. N-acetyl-D-mannosamine transport via diffusion (extracellular to periplasm), encoded by NRG857_01310 or NRG857_04245 or NRG857_06915 or NRG857_11240.
- N-Acetylmuramate [extracellular space] => N-Acetylmuramate [periplasm]. N-acetylmuramate transport via diffusion (extracellular to periplasm), encoded by NRG857_01310 or NRG857_04245 or NRG857_06915 or NRG857_11240.
- Agmatine [extracellular space] <=> Agmatine [periplasm]. Agmatine transport via diffusion (extracellular to periplasm), encoded by NRG857_01310 or NRG857_04245 or NRG857_06915 or NRG857_11240.
- O-Acetyl-L-serine [extracellular space] <=> O-Acetyl-L-serine [periplasm]. O-Acetyl-L-serine transport via diffusion (extracellular to periplasm), encoded by NRG857_06915 or NRG857_11240 or NRG857_01310 or NRG857_04245.
- Acetate [extracellular space] <=> Acetate [periplasm]. Acetate transport via diffusion (extracellular to periplasm), encoded by NRG857_01310 or NRG857_04245 or NRG857_06915 or NRG857_11240.
- Allantoin [extracellular space] <=> Allantoin [periplasm]. Allantoin transport via diffusion (extracellular to periplasm), encoded by NRG857_01310 or NRG857_04245 or NRG857_06915 or NRG857_11240.
- Adenine [extracellular space] <=> Adenine [periplasm]. Adenine transport via diffusion (extracellular to periplasm), encoded by NRG857_01310 or NRG857_04245 or NRG857_06915 or NRG857_11240.
- 2-Oxoglutarate [extracellular space] <=> 2-Oxoglutarate [periplasm]. Alpha-ketoglutarate transport via diffusion (extracellular to periplasm), encoded by NRG857_01310 or NRG857_04245 or NRG857_06915 or NRG857_11240.
- D-Alanyl-D-alanine [extracellular space] <=> D-Alanyl-D-alanine [periplasm]. D-alanyl-D-alanine (DalaDala) transport via diffusion (extracellular to periplasm), encoded by NRG857_01310 or NRG857_04245 or NRG857_06915 or NRG857_11240.
- D-Allose [extracellular space] <=> D-Allose [periplasm]. Allose transport via diffusion (extracellular to periplasm), encoded by NRG857_01310 or NRG857_04245 or NRG857_06915 or NRG857_11240.
- L-Alanine [extracellular space] <=> L-Alanine [periplasm]. L-alanine transport via diffusion (extracellular to periplasm), encoded by NRG857_01310 or NRG857_04245 or NRG857_06915 or NRG857_11240.
- Arbutin [extracellular space] => Arbutin [periplasm]. Arbutin transport via diffusion (extracellular to periplasm), encoded by NRG857_11240 or NRG857_06915 or NRG857_01310 or NRG857_04245.
- L-Arabinose [extracellular space] <=> L-Arabinose [periplasm]. L-arabinose transport via diffusion (extracellular to periplasm), encoded by NRG857_01310 or NRG857_04245 or NRG857_06915 or NRG857_11240.
- Beta-Alanine [extracellular space] <=> Beta-Alanine [periplasm]. Beta-alanine transport via diffusion (extracellular to periplasm), encoded by NRG857_01310 or NRG857_04245 or NRG857_06915 or NRG857_11240.
- Biotin [extracellular space] <=> Biotin [periplasm]. Biotin transport via diffusion (extracellular to periplasm), encoded by NRG857_11240 or NRG857_06915 or NRG857_01310 or NRG857_04245.
- L-Arginine [extracellular space] <=> L-Arginine [periplasm]. L-arginine transport via diffusion (extracellular to periplasm), encoded by NRG857_01310 or NRG857_04245 or NRG857_06915 or NRG857_11240.
- Butanesulfonate [extracellular space] <=> Butanesulfonate [periplasm]. Butanesulfonate transport via diffusion (extracellular to periplasm), encoded by NRG857_01310 or NRG857_04245 or NRG857_06915 or NRG857_11240.
- Butyrate (n-C4:0) [extracellular space] <=> Butyrate (n-C4:0) [periplasm]. Butyrate transport via diffusion (extracellular to periplasm), encoded by NRG857_01310 or NRG857_04245 or NRG857_06915 or NRG857_11240.
- L-Ascorbate [extracellular space] <=> L-Ascorbate [periplasm]. L-ascorbate transport via diffusion (extracellular to periplasm), encoded by NRG857_01310 or NRG857_04245 or NRG857_06915 or NRG857_11240.
- Calcium [extracellular space] <=> Calcium [periplasm]. Calcium (Ca+2) transport via diffusion (extracellular to periplasm) (EC 3.6.3.8), encoded by NRG857_01310 or NRG857_04245 or NRG857_06915 or NRG857_11240.
- L-Asparagine [extracellular space] <=> L-Asparagine [periplasm]. L-asparagine transport via diffusion (extracellular to periplasm), encoded by NRG857_01310 or NRG857_04245 or NRG857_06915 or NRG857_11240.
- Arsenite [extracellular space] <=> Arsenite [periplasm]. Arsenite transport via diffusion (extracellular to periplasm), encoded by NRG857_01310 or NRG857_04245 or NRG857_06915 or NRG857_11240.
- Cadmium [extracellular space] <=> Cadmium [periplasm]. Cadmium (Cd+2) transport via diffusion (extracellular to periplasm), encoded by NRG857_01310 or NRG857_04245 or NRG857_06915 or NRG857_11240.
- L-Aspartate [extracellular space] <=> L-Aspartate [periplasm]. L-aspartate transport via diffusion (extracellular to periplasm), encoded by NRG857_01310 or NRG857_04245 or NRG857_06915 or NRG857_11240.
- Co2+ [extracellular space] <=> Co2+ [periplasm]. Cobalt (Co+2) transport via diffusion (extracellular to periplasm), encoded by NRG857_01310 or NRG857_04245 or NRG857_06915 or NRG857_11240.
- Cys Gly [extracellular space] <=> Cys Gly [periplasm]. L-Cysteinylglycine transport via diffusion (extracellular to periplasm), encoded by NRG857_01310 or NRG857_04245 or NRG857_06915 or NRG857_11240.
- Choline [extracellular space] <=> Choline [periplasm]. Choline transport via diffusion (extracellular to periplasm), encoded by NRG857_01310 or NRG857_04245 or NRG857_06915 or NRG857_11240.
- AMP [extracellular space] <=> AMP [periplasm]. AMP transport via diffusion (extracellular to periplasm), encoded by NRG857_11240 or NRG857_04245 or NRG857_06915 or NRG857_01310.
- N-Acetyl-D-glucosamine(anhydrous)N-Acetylmuramic acid [extracellular space] <=> N-Acetyl-D-glucosamine(anhydrous)N-Acetylmuramic acid [periplasm]. GlcNAc-anhMurNAc transport via diffusion (extracellular to periplasm), encoded by NRG857_01310 or NRG857_04245 or NRG857_06915 or NRG857_11240.
- N,N'-diacetylchitobiose [extracellular space] <=> N,N'-diacetylchitobiose [periplasm]. Chitobiose transport via diffusion (extracellular to periplasm), encoded by NRG857_11240 or NRG857_04245 or NRG857_06915 or NRG857_01310.
- Citrate [extracellular space] <=> Citrate [periplasm]. Citrate transport via diffusion (extracellular to periplasm), encoded by NRG857_01310 or NRG857_04245 or NRG857_06915 or NRG857_11240.
- D-Carnitine [extracellular space] <=> D-Carnitine [periplasm]. D-carnitine transport via diffusion (extracellular to periplasm), encoded by NRG857_06915 or NRG857_11240 or NRG857_04245 or NRG857_01310.
- L-Carnitine [extracellular space] <=> L-Carnitine [periplasm]. L-carnitine transport via diffusion (extracellular to periplasm), encoded by NRG857_01310 or NRG857_04245 or NRG857_06915 or NRG857_11240.
- Chloride [extracellular space] <=> Chloride [periplasm]. Chloride (Cl-1) transport via diffusion (extracellular to periplasm), encoded by NRG857_01310 or NRG857_04245 or NRG857_06915 or NRG857_11240.
- Cytosine [extracellular space] <=> Cytosine [periplasm]. Cytosine transport via diffusion (extracellular to periplasm), encoded by NRG857_01310 or NRG857_04245 or NRG857_06915 or NRG857_11240.
- CMP [extracellular space] <=> CMP [periplasm]. CMP transport via diffusion (extracellular to periplasm), encoded by NRG857_01310 or NRG857_04245 or NRG857_06915 or NRG857_11240.
- Chloramphenicol [extracellular space] <=> Chloramphenicol [periplasm]. Chloramphenicol transport via diffusion (extracellular to periplasm), encoded by NRG857_06915 or NRG857_11240 or NRG857_04245 or NRG857_01310.
- CO2 [extracellular space] <=> CO2 [periplasm]. CO2 transport via diffusion (extracellular to periplasm), encoded by NRG857_01310 or NRG857_04245 or NRG857_06915 or NRG857_11240.
- Hydrogen cyanide [extracellular space] <=> Hydrogen cyanide [periplasm]. Cyanide transport via diffusion (extracellular to periplasm), encoded by NRG857_01310 or NRG857_04245 or NRG857_06915 or NRG857_11240.
- Cyanate [extracellular space] <=> Cyanate [periplasm]. Cyanate transport via diffusion (extracellular to periplasm), encoded by NRG857_01310 or NRG857_04245 or NRG857_06915 or NRG857_11240.
- D-Cysteine [extracellular space] <=> D-Cysteine [periplasm]. D-cysteine transport via diffusion (extracellular to periplasm), encoded by NRG857_01310 or NRG857_04245 or NRG857_06915 or NRG857_11240.
- Copper [extracellular space] <=> Copper [periplasm]. Copper (Cu+2) transport via diffusion (extracellular to periplasm), encoded by NRG857_11240 or NRG857_01310 or NRG857_04245 or NRG857_06915.
- Cu+ [extracellular space] <=> Cu+ [periplasm]. Copper (Cu+1) transport via diffusion (extracellular to periplasm), encoded by NRG857_01310 or NRG857_04245 or NRG857_06915 or NRG857_11240.
- L-Cysteine [extracellular space] <=> L-Cysteine [periplasm]. L-cysteine transport via diffusion (extracellular to periplasm), encoded by NRG857_01310 or NRG857_04245 or NRG857_06915 or NRG857_11240.
- Decanoate (n-C10:0) [extracellular space] <=> Decanoate (n-C10:0) [periplasm]. Decanoate transport via diffusion (extracellular to periplasm), encoded by NRG857_01310 or NRG857_04245 or NRG857_06915 or NRG857_11240.
- DCMP [extracellular space] <=> DCMP [periplasm]. DCMP transport via diffusion (extracellular to periplasm), encoded by NRG857_01310 or NRG857_04245 or NRG857_06915 or NRG857_11240.
- Cytidine [extracellular space] <=> Cytidine [periplasm]. Cytidine transport via diffusion (extracellular to periplasm), encoded by NRG857_01310 or NRG857_04245 or NRG857_06915 or NRG857_11240.
- 2-Dehydro-3-deoxy-D-gluconate [extracellular space] <=> 2-Dehydro-3-deoxy-D-gluconate [periplasm]. 2-dehydro-3-deoxy-D-gluconate transport via diffusion (extracellular to periplasm), encoded by NRG857_04245 or NRG857_06915 or NRG857_11240 or NRG857_01310.
- D-Lactate [extracellular space] <=> D-Lactate [periplasm]. D-lactate transport via diffusion (extracellular to periplasm), encoded by NRG857_01310 or NRG857_04245 or NRG857_06915 or NRG857_11240.
- DGMP [extracellular space] <=> DGMP [periplasm]. DGMP transport via diffusion (extracellular to periplasm), encoded by NRG857_01310 or NRG857_04245 or NRG857_06915 or NRG857_11240.
- Deoxyguanosine [extracellular space] <=> Deoxyguanosine [periplasm]. Deoxyguanosine transport via diffusion (extracellular to periplasm), encoded by NRG857_01310 or NRG857_04245 or NRG857_06915 or NRG857_11240.
- Dihydroxyacetone [extracellular space] <=> Dihydroxyacetone [periplasm]. Dihydroxyacetone transport via diffusion (extracellular to periplasm), encoded by NRG857_01310 or NRG857_04245 or NRG857_06915 or NRG857_11240.
- D-Alanine [extracellular space] <=> D-Alanine [periplasm]. D-Alanine transport via diffusion (extracellular to periplasm), encoded by NRG857_01310 or NRG857_04245 or NRG857_06915 or NRG857_11240.
- DAMP [extracellular space] <=> DAMP [periplasm]. DAMP transport via diffusion (extracellular to periplasm), encoded by NRG857_01310 or NRG857_04245 or NRG857_06915 or NRG857_11240.
- 1,5-Diaminopentane [extracellular space] <=> 1,5-Diaminopentane [periplasm]. 1,5-Diaminopentane transport via diffusion (extracellular to periplasm), encoded by NRG857_01310 or NRG857_04245 or NRG857_06915 or NRG857_11240.
- DIMP C10H12N4O7P [extracellular space] <=> DIMP C10H12N4O7P [periplasm]. DIMP transport via diffusion (extracellular to periplasm), encoded by NRG857_01310 or NRG857_04245 or NRG857_06915 or NRG857_11240.
- Deoxyinosine [extracellular space] <=> Deoxyinosine [periplasm]. Deoxyinosine transport via diffusion (extracellular to periplasm), encoded by NRG857_01310 or NRG857_04245 or NRG857_06915 or NRG857_11240.
- Dimethyl sulfoxide [extracellular space] <=> Dimethyl sulfoxide [periplasm]. Dimethyl sulfoxide transport via diffusion (extracellular to periplasm), encoded by NRG857_01310 or NRG857_04245 or NRG857_06915 or NRG857_11240.
- Dimethyl sulfide [extracellular space] <=> Dimethyl sulfide [periplasm]. Dimethyl sulfide transport via diffusion (extracellular to periplasm), encoded by NRG857_01310 or NRG857_04245 or NRG857_06915 or NRG857_11240.
- Dopamine [extracellular space] <=> Dopamine [periplasm]. Dopamine transport via diffusion (extracellular to periplasm), encoded by NRG857_01310 or NRG857_04245 or NRG857_06915 or NRG857_11240.
- Doxorubicin [extracellular space] <=> Doxorubicin [periplasm]. Doxorubicin transport via diffusion (extracellular to periplasm), encoded by NRG857_06915 or NRG857_11240 or NRG857_04245 or NRG857_01310.
- D-Serine [extracellular space] <=> D-Serine [periplasm]. D-serine transport via diffusion (extracellular to periplasm), encoded by NRG857_01310 or NRG857_04245 or NRG857_06915 or NRG857_11240.
- DTMP [extracellular space] <=> DTMP [periplasm]. DTMP transport via diffusion (extracellular to periplasm), encoded by NRG857_01310 or NRG857_04245 or NRG857_06915 or NRG857_11240.
- DUMP [extracellular space] <=> DUMP [periplasm]. DUMP transport via diffusion (extracellular to periplasm), encoded by NRG857_01310 or NRG857_04245 or NRG857_06915 or NRG857_11240.
- Iron (Fe3+) [extracellular space] <=> Iron (Fe3+) [periplasm]. Iron (III) transport via diffusion (extracellular to periplasm), encoded by NRG857_01310 or NRG857_04245 or NRG857_06915 or NRG857_11240.
- Ethanolamine [extracellular space] <=> Ethanolamine [periplasm]. Ethanolamine transport via diffusion (extracellular), encoded by NRG857_01310 or NRG857_04245 or NRG857_06915 or NRG857_11240.
- Ethanesulfonate [extracellular space] <=> Ethanesulfonate [periplasm]. Ethanesulfonate transport via diffusion (extracellular to periplasm), encoded by NRG857_01310 or NRG857_04245 or NRG857_06915 or NRG857_11240.
- Ethanol [extracellular space] <=> Ethanol [periplasm]. Ethanol transport via diffusion (extracellular to periplasm), encoded by NRG857_01310 or NRG857_04245 or NRG857_06915 or NRG857_11240.
- D-Fructose 6-phosphate [extracellular space] <=> D-Fructose 6-phosphate [periplasm]. Fructose 6-phosphate transport via diffusion (extracellular to periplasm), encoded by NRG857_01310 or NRG857_04245 or NRG857_06915 or NRG857_11240.
- Fructoselysine [extracellular space] <=> Fructoselysine [periplasm]. Fructoselysine transporter via diffusion (extracellular), encoded by NRG857_01310 or NRG857_04245 or NRG857_06915 or NRG857_11240.
- D-Fructuronate [extracellular space] <=> D-Fructuronate [periplasm]. D-fructuronate transport via diffusion (extracellular), encoded by NRG857_01310 or NRG857_04245 or NRG857_06915 or NRG857_11240.
- D-Fructose [extracellular space] <=> D-Fructose [periplasm]. D-fructose transport via diffusion (extracellular to periplasm), encoded by NRG857_01310 or NRG857_04245 or NRG857_06915 or NRG857_11240.
- L-Fucose [extracellular space] <=> L-Fucose [periplasm]. L-fucose transport via diffusion (extracellular to periplasm), encoded by NRG857_01310 or NRG857_04245 or NRG857_06915 or NRG857_11240.
- Fumarate [extracellular space] <=> Fumarate [periplasm]. Fumarate transport via diffusion (extracellular to periplasm), encoded by NRG857_01310 or NRG857_04245 or NRG857_06915 or NRG857_11240.
- Fusidic acid [extracellular space] <=> Fusidic acid [periplasm]. Fusidic acid transport via diffusion (extracellular to periplasm), encoded by NRG857_06915 or NRG857_11240 or NRG857_04245 or NRG857_01310.
- D-Glucose 1-phosphate [extracellular space] <=> D-Glucose 1-phosphate [periplasm]. D-glucose 1-phosphate transport via diffusion, encoded by NRG857_01310 or NRG857_04245 or NRG857_06915 or NRG857_11240.
- Formate [extracellular space] <=> Formate [periplasm]. Formate transport via diffusion (extracellular to periplasm), encoded by NRG857_01310 or NRG857_04245 or NRG857_06915 or NRG857_11240.
- Sn-Glycero-3-phosphocholine [extracellular space] <=> Sn-Glycero-3-phosphocholine [periplasm]. Glycero-3-phosphocholine transport via diffusion (extracellular to periplasm), encoded by NRG857_01310 or NRG857_04245 or NRG857_06915 or NRG857_11240.
- Glycerophosphoserine [extracellular space] <=> Glycerophosphoserine [periplasm]. Glycerophosphserine transport via diffusion (extracellular to periplasm), encoded by NRG857_01310 or NRG857_04245 or NRG857_06915 or NRG857_11240.
- Sn-Glycero-3-phosphoethanolamine [extracellular space] <=> Sn-Glycero-3-phosphoethanolamine [periplasm]. Glycero-3-phosphoethanolamine transport via diffusion (extracellular to periplasm), encoded by NRG857_04245 or NRG857_06915 or NRG857_11240 or NRG857_01310.
- Glycerophosphoglycerol [extracellular space] <=> Glycerophosphoglycerol [periplasm]. Glycerophoglycerol transport via diffusion (extracellular to periplasm), encoded by NRG857_01310 or NRG857_04245 or NRG857_06915 or NRG857_11240.
- D-Glucose 6-phosphate [extracellular space] <=> D-Glucose 6-phosphate [periplasm]. Glucose 6-phosphate transport via diffusion (extracellular to periplasm), encoded by NRG857_01310 or NRG857_04245 or NRG857_06915 or NRG857_11240.
- Alpha-D-Galactose 1-phosphate [extracellular space] <=> Alpha-D-Galactose 1-phosphate [periplasm]. D-galactose 1-phosphate transport via diffusion (extracellular to periplasm), encoded by NRG857_01310 or NRG857_04245 or NRG857_06915 or NRG857_11240.
- Sn-Glycero-3-phospho-1-inositol [extracellular space] <=> Sn-Glycero-3-phospho-1-inositol [periplasm]. Glycero-3-phospho-1-inositol transport via diffusion (extracellular to periplasm), encoded by NRG857_01310 or NRG857_04245 or NRG857_06915 or NRG857_11240.
- Beta D-Galactose [extracellular space] <=> Beta D-Galactose [periplasm]. Beta D-galactose transport via diffusion (extracellular to periplasm), encoded by NRG857_01310 or NRG857_04245 or NRG857_06915 or NRG857_11240.
- L-Galactonate [extracellular space] <=> L-Galactonate [periplasm]. L-galactonate transport via diffusion (extracellular to periplasm), encoded by NRG857_11240 or NRG857_06915 or NRG857_04245 or NRG857_01310.
- D-Galactonate [extracellular space] <=> D-Galactonate [periplasm]. D-galactonate transport via diffusion (extracellular to periplasm), encoded by NRG857_01310 or NRG857_04245 or NRG857_06915 or NRG857_11240.
- D-Galactarate [extracellular space] <=> D-Galactarate [periplasm]. D-galactarte transport via diffusion (extracellular to periplasm), encoded by NRG857_01310 or NRG857_04245 or NRG857_06915 or NRG857_11240.
- D-Gluconate [extracellular space] <=> D-Gluconate [periplasm]. D-gluconate transport via diffusion (extracellular to periplasm), encoded by NRG857_01310 or NRG857_04245 or NRG857_06915 or NRG857_11240.
- Galactitol [extracellular space] <=> Galactitol [periplasm]. Galactitol transport via diffusion (extracellular to periplasm), encoded by NRG857_01310 or NRG857_04245 or NRG857_06915 or NRG857_11240.
- D-Galacturonate [extracellular space] <=> D-Galacturonate [periplasm]. D-galacturonate transport via diffusion (extracellular to periplasm), encoded by NRG857_01310 or NRG857_04245 or NRG857_06915 or NRG857_11240.
- D-Glucarate [extracellular space] <=> D-Glucarate [periplasm]. D-glucarate transport via diffusion (extracellular to periplasm), encoded by NRG857_01310 or NRG857_04245 or NRG857_06915 or NRG857_11240.
- D-Glucuronate 1-phosphate [extracellular space] <=> D-Glucuronate 1-phosphate [periplasm]. D-glucuronate 1-phosphate transport via diffusion (extracellular to periplasm), encoded by NRG857_01310 or NRG857_04245 or NRG857_06915 or NRG857_11240.
- D-Galactose [extracellular space] <=> D-Galactose [periplasm]. D-galactose transport via diffusion (extracellular to periplasm), encoded by NRG857_01310 or NRG857_04245 or NRG857_06915 or NRG857_11240.
- D-Glucuronate [extracellular space] <=> D-Glucuronate [periplasm]. D-glucuronat transport via diffusion (extracellular to periplasm), encoded by NRG857_01310 or NRG857_04245 or NRG857_06915 or NRG857_11240.
- D-Glucosamine 6-phosphate [extracellular space] <=> D-Glucosamine 6-phosphate [periplasm]. D-glucosamine 6-phosphate transport via diffusion (extracellular to periplasm), encoded by NRG857_01310 or NRG857_04245 or NRG857_06915 or NRG857_11240.
- D-Glucosamine [extracellular space] <=> D-Glucosamine [periplasm]. D-glucosamine transport via diffusion (extracellular to periplasm), encoded by NRG857_01310 or NRG857_04245 or NRG857_06915 or NRG857_11240.
- D-Glucose [extracellular space] <=> D-Glucose [periplasm]. Glucose transport via diffusion (extracellular to periplasm), encoded by NRG857_01310 or NRG857_04245 or NRG857_06915 or NRG857_11240.
- Formaldehyde [extracellular space] <=> Formaldehyde [periplasm]. Formaldehyde transport via diffusion (extracellular to periplasm), encoded by NRG857_01310 or NRG857_04245 or NRG857_06915 or NRG857_11240.
- Gamma-butyrobetaine [extracellular space] <=> Gamma-butyrobetaine [periplasm]. Gamma-butyrobetaine transport via diffusion (extracellular to periplasm), encoded by NRG857_01310 or NRG857_04245 or NRG857_06915 or NRG857_11240.
- L-Glutamine [extracellular space] <=> L-Glutamine [periplasm]. L-glutamine transport via diffusion (extracellular to periplasm), encoded by NRG857_01310 or NRG857_04245 or NRG857_06915 or NRG857_11240.
- GDP [extracellular space] <=> GDP [periplasm]. GDP transport via diffusion (extracellular to periplasm), encoded by NRG857_06915 or NRG857_11240 or NRG857_04245 or NRG857_01310.
- Glycerol 2-phosphate [extracellular space] <=> Glycerol 2-phosphate [periplasm]. Glycerol-2-phosphate transport via diffusion (extracellular to periplasm), encoded by NRG857_11240 or NRG857_01310 or NRG857_04245 or NRG857_06915.
- Glycerol 3-phosphate [extracellular space] <=> Glycerol 3-phosphate [periplasm]. Glycerol-3-phosphate transport via diffusion (extracellular to periplasm), encoded by NRG857_01310 or NRG857_04245 or NRG857_06915 or NRG857_11240.
- (R)-Glycerate [extracellular space] <=> (R)-Glycerate [periplasm]. D-glycerate transport via diffusion (extracellular to periplasm), encoded by NRG857_01310 or NRG857_04245 or NRG857_06915 or NRG857_11240.
- L-Glutamate [extracellular space] <=> L-Glutamate [periplasm]. L-glutamate transport via diffusion (extracellular to periplasm), encoded by NRG857_01310 or NRG857_04245 or NRG857_06915 or NRG857_11240.
- D-Glyceraldehyde [extracellular space] <=> D-Glyceraldehyde [periplasm]. Glyceraldehyde transport via diffusion (extracellular to periplasm), encoded by NRG857_01310 or NRG857_04245 or NRG857_06915 or NRG857_11240.